Organism: Homo sapiens
Source: DisGeNet, disease

Members (46):
ACE, AHR, ALDH2, AR, AURKC, BAX, BCL2, CBL, CFTR, CST8, CYP17A1, CYP1A1, DNAAF4, DROSHA, ELOVL2, ENO1, ENO4, ESR1, FSHB, GNAT3, GNRH1, GPX4, HOXD11, KMT2D, LDHC, LHB, LHCGR, MDM2, MTHFR, MTR, MTRR, NANOS2, NOS3, NR5A1, NSUN7, OGG1, POLG, PON1, RAD23B, SELENOP, SOD2, STX2, TAS1R3, TDRD7, TP53, TSC22D3

Category: Male infertility